Phospholipid metabolism in Saccharolobus solfataricus (strain ATCC 35092 / DSM 1617 / JCM 11322 / P2) (Sulfolobus solfataricus)

Class: Lipid metabolism

Member: Archaetidylinositol phosphate synthase, gene pgsA (SSO0556), UniProt Q7LXU6, EC 2.7.8.39
  CDP-2,3-bis-O-(phytanyl)-sn-glycerol + 1D-myo-inositol 3-phosphate = saturated 1-archaetidyl-1D-myo-inositol 3-phosphate + CMP + H(+) [RHEA:36823] PMID:24269814
  Cofactors: Mn(2+), Mg(2+)
  Location: Cell membrane; Multi-pass membrane protein
  Evidence for the pathway: curator inference (PMID:24269814)
